N(7)-methylguanine-tRNA biosynthesis in Mycolicibacterium gilvum (strain PYR-GCK) (Mycobacterium gilvum (strain PYR-GCK))

Class: tRNA modification

Member: tRNA (guanine-N(7)-)-methyltransferase, gene trmB (Mflv_0454), UniProt A4T3S4, EC 2.1.1.33
  guanosine(46) in tRNA + S-adenosyl-L-methionine = N(7)-methylguanosine(46) in tRNA + S-adenosyl-L-homocysteine [RHEA:42708]
  Function: Catalyzes the formation of N(7)-methylguanine at position 46 (m7G46) in tRNA.
  Evidence for the pathway: by sequence model
